Pathway figure: Simplified schematic overview of choline and ethanolamine metabolism including parts of the Kennedy pathway, the methionine and folate cycle
Paper: In vivo magnetic resonance spectroscopy of liver tumors and metastases. EGW ter Voert, et al. World J Gastroenterol. 2011 Dec 21;17(47):5133-5149. PMC3243879, Figure 8
Candidate Homo sapiens genes, from OCR of the figure and alias matching: BHMT

Caption: Simplified schematic overview of choline and ethanolamine metabolism including parts of the Kennedy pathway, the methionine and folate cycle. B12: Vitamin B12; BHMT: Betaine-homocysteine methyltransferase; CDP-Cho: Cytidine diphosphate-choline; CDP-Etn: Cytidine diphosphate-ethanolamine; DMG: Dimethylglycine; Etn: Ethanolamine; GPCho: Glycerol-3-phosphorylcholine; GPEtn: Glycerol-3-phosphorylethanolamine; MS: Methionine synthase; PCho: Phosphorylcholine; PEtn: Phosphorylethanolamine; PtdCho: Phosphatidylcholine; PtdEtn: Phosphatidylethanolamine; THF: Tetrahydrofolate; 5mTHF: 5-methyltetrahydrofolate; TMG: Trimethylglycine (betaine).
